Coenzyme A biosynthesis in Aliivibrio salmonicida (strain LFI1238) (Vibrio salmonicida (strain LFI1238))

Class: Cofactor biosynthesis

Sub-pathway: CoA from (R)-pantothenate
Step 4 of 5: Phosphopantetheine adenylyltransferase, gene coaD (VSAL_I0186), UniProt B6EPN7, EC 2.7.7.3
  (R)-4'-phosphopantetheine + ATP + H(+) = 3'-dephospho-CoA + diphosphate [RHEA:19801]
  Cofactors: Mg(2+)
  Location: Cytoplasm
  Function: Reversibly transfers an adenylyl group from ATP to 4'-phosphopantetheine, yielding dephospho-CoA (dPCoA) and pyrophosphate.
  Evidence for the pathway: by sequence model
